# ypfJ-tmcA

Organism: Escherichia coli K-12 MG1655
Source: RegulonDB 14.5
Location: 2593844-2596737, reverse strand
Promoter sequences: the transcription start is the capital letter

Genes in order:
1. ypfJ (b2475): uncharacterized protein YpfJ
2. tmcA (b2474): tRNAMet cytidine acetyltransferase

Transcription units:
- ypfJ, tmcA. Weak evidence.
